Divergent modulation of normal and neoplastic stem cells by thrombospondin-1 and CD47 signaling
Divergent modulation of normal and neoplastic stem cells by thrombospondin-1 and CD47 signaling. Sukhbir Kaur, et al. Int J Biochem Cell Biol. ;81(Pt A):184-194. PMC5097897, Figure 4

CSCs can be separated from differentiated cancer cells and typically express CD47 at a 2–4-fold higher level. CSC are typically less adherent. Studies in breast, liver, and pancreatic cancers have shown that decreasing CD47 expression in CSC or exposure to CD47 ligands including TSP1 and the antibody B6H12 convert CSC to differentiated cancer cells with a resulting decrease in expression of stem cell markers (e.g. cKit, Klf4, CD133, SSEA1), loss of asymmetric division, increased NFκB activation, and in some cases increased cell death. The Hif pathway has been implicated in the elevated expression of CD47 in CSC.

Text mining of the figure suggests these Homo sapiens genes: CD44, CD47, EGFR
